A drug

Properties:
- Component: Nystatin, Triamcinolone acetonide

Efficacy:
- Antifungal, Anti-inflammatory

Diseases:
- Cutaneous candidiasis

This drug is Nystatin and triamcinolone acetonide.
KEGG drug D10299

Products:
- NYSTATIN AND TRIAMCINOLONE ACETONIDE (Alembic Pharmaceuticals Limited), NYSTATIN AND TRIAMCINOLONE ACETONIDE (Alembic Pharmaceuticals), NYSTATIN AND TRIAMCINOLONE ACETONIDE (Alembic Pharmaceuticals), NYSTATIN AND TRIAMCINOLONE ACETONIDE (Bryant Ranch Prepack), NYSTATIN AND TRIAMCINOLONE ACETONIDE (Bryant Ranch Prepack), NYSTATIN AND TRIAMCINOLONE ACETONIDE (Bryant Ranch Prepack), NYSTATIN AND TRIAMCINOLONE ACETONIDE (Bryant Ranch Prepack), NYSTATIN AND TRIAMCINOLONE ACETONIDE (Bryant Ranch Prepack), NYSTATIN AND TRIAMCINOLONE ACETONIDE (Bryant Ranch Prepack), NYSTATIN AND TRIAMCINOLONE ACETONIDE (Bryant Ranch Prepack), NYSTATIN AND TRIAMCINOLONE ACETONIDE (Bryant Ranch Prepack), NYSTATIN AND TRIAMCINOLONE ACETONIDE (Bryant Ranch Prepack), NYSTATIN AND TRIAMCINOLONE ACETONIDE (Crown Laboratories), NYSTATIN AND TRIAMCINOLONE ACETONIDE (Encube Ethicals), NYSTATIN AND TRIAMCINOLONE ACETONIDE (Glenmark Pharmaceuticals), NYSTATIN AND TRIAMCINOLONE ACETONIDE (Glenmark Pharmaceuticals), NYSTATIN AND TRIAMCINOLONE ACETONIDE (Lupin Pharmaceuticals), NYSTATIN AND TRIAMCINOLONE ACETONIDE (Macleods Pharmaceuticals Limited), NYSTATIN AND TRIAMCINOLONE ACETONIDE (Macleods Pharmaceuticals Limited), NYSTATIN AND TRIAMCINOLONE ACETONIDE (NuCare Pharmaceuticals), NYSTATIN AND TRIAMCINOLONE ACETONIDE (NuCare Pharmaceuticals), NYSTATIN AND TRIAMCINOLONE ACETONIDE (Padagis Israel Pharmaceuticals), NYSTATIN AND TRIAMCINOLONE ACETONIDE (Padagis Israel Pharmaceuticals), NYSTATIN AND TRIAMCINOLONE ACETONIDE (Preferred Pharmaceuticals), NYSTATIN AND TRIAMCINOLONE ACETONIDE (Preferred Pharmaceuticals), NYSTATIN AND TRIAMCINOLONE ACETONIDE (Preferred Pharmaceuticals), NYSTATIN AND TRIAMCINOLONE ACETONIDE (Preferred Pharmaceuticals), NYSTATIN AND TRIAMCINOLONE ACETONIDE (REMEDYREPACK), NYSTATIN AND TRIAMCINOLONE ACETONIDE (RedPharm Drug), NYSTATIN AND TRIAMCINOLONE ACETONIDE (Sun Pharmaceutical Industries), NYSTATIN AND TRIAMCINOLONE ACETONIDE (Torrent Pharmaceuticals Limited), NYSTATIN AND TRIAMCINOLONE ACETONIDE (Viona Pharmaceuticals), NYSTATIN AND TRIAMCINOLONE ACETONIDE (Zydus Lifesciences Limited)

Classification:
- Anatomical Therapeutic Chemical (ATC) classification > D DERMATOLOGICALS > D07 CORTICOSTEROIDS, DERMATOLOGICAL PREPARATIONS > D07C CORTICOSTEROIDS, COMBINATIONS WITH ANTIBIOTICS > D07CB Corticosteroids, moderately potent, combinations with antibiotics > D07CB01 Triamcinolone and antibiotics
- USP drug classification > Dermatological Agents > Dermatological Agents, Other > Dermatological Agents, Combinations > Nystatin/ Triamcinolone Acetonide
- Antimicrobials > Antifungals > Cell membrane function inhibitor > Polyene macrolide

Comment:
- Treatment of cutaneous candidiasis
- ATC code: D07CB01
- Product: D10299<US>

Cross-references:
- PubChem: 163312330
